Organism: Homo sapiens
Source: CollecTRI2
Regulator class: candidate transcription cofactor
Content: signed links from curated resources and from text mining of abstracts (ExTRI2); counts in brackets are statements of an increase or a decrease

Activated targets (4):
- CDKN1A (cyclin dependent kinase inhibitor 1A): ExTRI2; PMID 16510875, 25382556
- DHFR (dihydrofolate reductase): ExTRI2; PMID 10336493
- FOS (Fos proto-oncogene, AP-1 transcription factor subunit): ExTRI2; PMID 26149386
- MYC (MYC proto-oncogene, bHLH transcription factor): ExTRI2; PMID 26774856

Targets with no sign in the literature, given a positive sign by the database's default rules (2):
- EEF1A1 (eukaryotic translation elongation factor 1 alpha 1): ExTRI2; PMID 26149386
- HLA-C (major histocompatibility complex, class I, C): ExTRI2; PMID 12929169

Regulator: GTF2H3 (general transcription factor IIH subunit 3)
